Curated chemical-gene interactions, Comparative Toxicogenomics Database
Organism: organism not stated

The compound results in increased activity of protein:
- NR1I2, NR1I3 (PMID 16857725)

The compound binds to protein:
- NR1I3 (PMID 21768169)

Interactions in context:
- the compound promotes the reaction [AHR protein results in increased expression of CYP1A1 mRNA] (PMID 22287322)
- the compound binds to and affects the localization of NR1I3 protein (PMID 25949234)

Compound: 6-(4-chlorophenyl)imidazo(2,1-b)(1,3)thiazole-5-carbaldehyde O-(3,4-dichlorobenzyl)oxime (MeSH C475093)
